Unknown
Organism: Homo sapiens
Source: Lambert2018, binding domain

Members (1021):
1. 2, AATF, ABL1, ABRA, ACOD1, ACTR3B, ACTR3C, ADAM8, ADAMTS17, ADAMTS19, ADAR, ADGRA1, ADGRG3, AEBP1, AFAP1, AFF1, AFF3, AFF4, AGER, AGT, AIM2, AKT1, ALK, ALKBH2, AMH, ANAPC2, ANKRD30A, ANXA3, ANXA4, AP5Z1, APBB3, APEX1, APOBEC3A, APOBEC3B, APOBEC3G, APTX, ARHGAP35, ARHGEF2, ARHGEF5, ARRB1, ARRB2, ASCC1, ATF7IP, ATM, ATR, ATRX, ATXN7, BAG1, BANF1, BANP
2. BCL10, BCL3, BCLAF1, BCOR, BDP1, BEX1, BIN1, BLM, BLZF1, BMI1, BMP2, BMP4, BMP7, BMPR1A, BOD1L1, BOLA1, BOLA2, BOLA3, BPNT1, BPTF, BRCA1, BRD4, BRD7, BRD8, BRD9, BRF1, BRF2, BRMS1, BRPF1, BTAF1, BTBD8, BTG2, BTK, BTRC, BUD31, C1D, C3orf33, CACTIN, CAMK1D, CAMK2A, CAPN15, CAPN3, CARD11, CARD14, CARF, CASP8AP2, CAT, CBFA2T2, CBFA2T3, CBFB
3. CBL, CBLL1, CC2D1A, CC2D1B, CCDC71, CCNT1, CCNT2, CD36, CD40, CD40LG, CDC6, CDK5RAP3, CDK7, CDK8, CDK9, CDKN1A, CDKN2A, CEBPZ, CELF3, CENPA, CENPS, CENPT, CENPX, CFLAR, CGAS, CGGBP1, CHCHD3, CHD1, CHD6, CHD7, CHD9, CHP1, CHRAC1, CHUK, CHURC1, CIB1, CIITA, CIR1, CITED1, CITED2, CITED4, CIZ1, CLU, CMKLR1, CNBP, CNOT3, CNOT4, CNOT7, CNOT8, COMMD1
4. COMMD6, COMMD7, COPS2, COPS3, COPS4, CPEB1, CREBBP, CREG1, CRTC1, CRTC2, CRTC3, CSRNP1, CSRNP2, CSRNP3, CTBP1, CTBP2, CTH, CTNNB1, CTNNBIP1, CUL1, CUL2, CUL3, CUL4A, CUL4B, CUL5, CYLD, CYP1B1, CYTL1, DAB2IP, DACH1, DACH2, DAP, DAXX, DCP1A, DDB1, DDB2, DDN, DDR2, DDRGK1, DDX3X, DDX5, DEK, DEPDC1, DEPDC1B, DEPDC4, DEPDC5, DEPDC7, DEPTOR, DHX34, DHX36
5. DISP3, DMAP1, DMC1, DMRTC1, DNA2, DNAAF9, DNAJA3, DNAJC21, DNMT3A, DNMT3B, DNMT3L, DNTT, DPF2, DR1, DRAP1, DSP, DTX1, DUSP12, DVL1, DVL2, DVL3, DZIP1L, EAF2, EDA, EDA2R, EDF1, EDN1, EED, EGLN1, EID1, EID2, EIF2AK2, EIF2AK4, EIF3C, EIF3CL, EIF3K, EME1, ENO1, EP300, EP400, EPHA5, EPM2AIP1, ERBIN, ERC1, ERCC3, ERCC4, EWSR1, EXO1, EXOC2, EXOG
6. EZH1, EZH2, FAAP24, FAM171B, FAM200A, FAN1, FANCA, FANCD2, FANK1, FARSA, FARSB, FBN1, FBXO41, FEN1, FER, FGD1, FHL2, FLNA, FMNL2, FUBP1, FUBP3, FUS, FZD1, FZD2, FZD4, FZD6, GABPB1, GABPB2, GADD45A, GAS6, GAS7, GCFC2, GEN1, GLMP, GOLGB1, GON4L, GPATCH8, GPBP1, GPBP1L1, GPER1, GPR155, GREM1, GRM6, GTF2A1, GTF2A1L, GTF2A2, GTF2B, GTF2E2, GTF2F1, GTF2F2
7. GTF2H1, GTF2H2, GTF2H2C, GTF2H3, GTF2H4, GTF3C1, GTF3C2, H1-0, H1-1, H1-10, H1-2, H1-3, H1-4, H1-5, H1-6, H1-8, HAVCR2, HCFC1, HCK, HDAC1, HDAC10, HDAC2, HDAC3, HDAC4, HDAC5, HDAC6, HDAC7, HDAC8, HDAC9, HELZ2, HIPK2, HIRA, HLA-DQB1, HLA-DQB2, HLA-DRB1, HLA-DRB3, HLA-DRB5, HLTF, HMOX1, HNRNPA1, HNRNPA3, HNRNPAB, HNRNPCL2, HNRNPD, HNRNPDL, HNRNPK, HNRNPL, HNRNPU, HP1BP3, HR
8. HSBP1, HSPA1A, HSPA1B, ICAM1, IFI16, IFNB1, IGHM, IKBKB, IKBKG, IL10, IL1B, IL1RAP, IL4, IL5, IL6, INF2, ING4, INS, IQCN, IRAK1, IRAK2, IRAK3, IRF2BP1, ITCH, ITGB2, ITGB3BP, IZUMO2, JADE1, JAK2, JMY, JUP, KANSL2, KAT2A, KAT2B, KAT5, KAT6A, KAT6B, KAT8, KCNIP3, KDM1A, KDM3A, KEAP1, KIAA1549, KIAA1958, KIT, KNTC1, KRAS, KRBOX1, KRBOX5, KRTAP5-1
9. KRTAP5-9, KRTAP9-9, LARP1, LARP1B, LARP4, LARP4B, LARP6, LARP7, LGALS9, LGR4, LIG1, LIG3, LMO2, LMO4, LPP, LRP5, LRP6, LRP8, LRRFIP1, LRRFIP2, LSR, LTF, LTN1, LZTFL1, LZTR1, LZTS1, MACC1, MACF1, MAD2L2, MALT1, MAML1, MAML3, MAP2K5, MAP3K10, MAP3K13, MAP3K7, MAPK1, MAPK10, MAPK11, MAPK14, MAPK3, MAPK8, MAPK9, MATR3, MAVS, MBTPS2, MDFI, MDM2, MDM4, MED1
10. MED12, MED13, MED13L, MED14, MED15, MED16, MED17, MED21, MED23, MED24, MED6, MEN1, MET, MGMT, MID2, MINK1, MKRN3, MLLT1, MLLT10, MLLT11, MLLT3, MLLT6, MN1, MNAT1, MPG, MRPL28, MRRF, MRTFA, MRTFB, MSH2, MSH3, MSH6, MSL3, MSRB2, MST1R, MTCL3, MTDH, MTF2, MTPN, MUS81, MYBBP1A, MYCBP, MYD88, MYEF2, MYOCD, NAB2, NABP2, NACC2, NCOA4, NCOA5
11. NCOA6, NCOA7, NDN, NDP, NEIL1, NFAM1, NFE4, NFKBIA, NFKBIB, NFKBID, NFKBIL1, NFKBIZ, NFRKB, NFYB, NFYC, NKRF, NLRC3, NLRC4, NLRC5, NLRP12, NLRP2B, NLRP3, NME2, NOC3L, NOC4L, NOCT, NOD1, NOD2, NODAL, NONO, NOP2, NOTCH1, NOTCH2, NOTCH3, NPM1, NR0B1, NR0B2, NRF1, NRG1, NRIP1, NRIP3, NRK, NSD1, NTRK1, NUCKS1, NUP98, OGG1, OPRD1, OTOP3, OTULIN
12. PA2G4, PABPN1, PARK7, PARP1, PARP10, PAWR, PAXBP1, PAXIP1, PCBD1, PCBP1, PCBP2, PCBP3, PCGF2, PCGF6, PCNA, PCSK6, PDCD7, PDS5B, PELI1, PER1, PER2, PER3, PEX14, PFDN1, PGBD1, PGS1, PHB1, PHB2, PHF1, PHF19, PHF5A, PHTF1, PHTF2, PIAS1, PIAS2, PIAS3, PIAS4, PIDD1, PIKFYVE, PIM1, PINK1, PKHD1, PKHD1L1, PLA2G10, PLA2G1B, PLEK, PLEK2, PLEKHA4, PLPP3, PLSCR1
13. PLXNA1, PLXNA2, PLXNA3, PLXNA4, PLXNB1, PLXNB2, PLXNB3, PLXNC1, PLXND1, PML, PNKP, POGZ, POLA1, POLB, POLE3, POLE4, POLG, POLH, POLI, POLK, POLL, POLM, POLN, POLQ, POLR1B, POLR2A, POLR2B, POLR2E, POLR2J, POLR2K, POLR2L, POLR3A, POLRMT, POT1, POU2AF1, PPARGC1A, PPARGC1B, PPP1R13L, PPP2R3B, PPP2R5B, PPP3CA, PPRC1, PQBP1, PRAM1, PRAP1, PRB3, PRDM7, PRDX3, PREB, PREX1
14. PREX2, PRH2, PRIM2, PRIMPOL, PRKCB, PRKCH, PRKCI, PRKCQ, PRKCZ, PRKD1, PRKD2, PRKN, PRMT2, PRNP, PSMA6, PSMC5, PSMD10, PSMD11, PSMD12, PSPC1, PTCH1, PTEN, PTGIS, PTH, PTTG1, PUM3, PURA, PURB, PURG, PYCARD, PYDC1, PYDC2, QRICH1, RAB7B, RAD21, RAD51, RAG1, RAI1, RAPGEF3, RAPGEF4, RAPGEF5, RB1, RBBP7, RBCK1, RBL1, RBL2, RBM10, RBM20, RBM22, RBM26
15. RBM27, RBM5, RBM6, RCAN1, RECQL, RELL2, RELN, REV1, REXO4, RFC1, RFXANK, RFXAP, RGCC, RGS11, RGS6, RGS7, RGS9, RHEBL1, RIGI, RING1, RIOK2, RIPK1, RIPK2, RIPK3, RIPK4, RLIM, RNASE2, RNASEH1, RNF114, RNF125, RNF138, RNF14, RNF166, RNF2, RNF25, RNF31, RNF4, RNF41, RPA2, RPA4, RPL7, RPL7A, RPS27A, RPS6KA4, RPS6KA5, RRN3, RUNX1T1, RWDD3, RYBP, S100A12
16. S100A8, S100A9, SAFB, SAFB2, SAV1, SCAND1, SCAND2P, SCAPER, SCMH1, SCML1, SCML2, SEMA4A, SERTAD1, SERTAD2, SETD6, SF3A2, SF3A3, SFPQ, SFRP4, SFRP5, SFTPB, SGK1, SGK3, SHH, SHPRH, SIGIRR, SIK1, SIN3A, SIN3B, SIRT1, SIRT2, SIRT3, SIRT6, SIVA1, SIX6OS1, SKI, SKIDA1, SKIL, SKOR1, SLC22A4, SLC26A10P, SLC26A3, SLC30A9, SLC39A10, SLC4A10, SMARCA2, SMARCA4, SMARCAL1, SMARCB1, SMARCD1
17. SMARCD2, SMARCD3, SMC3, SMO, SMUG1, SMYD1, SMYD3, SNAPC2, SNAPC5, SNRPC, SNURF, SNW1, SON, SORBS2, SPEN, SPHK1, SPZ1, SSB, SSBP2, SSBP3, SSBP4, SSH1, SSH2, SSH3, SSX1, STAG1, STK16, STK3, STK36, STRN, STRN3, SUB1, SUFU, SUMO1, SUPT16H, SUPT4H1, SUPT5H, SUPT6H, SUV39H1, SUV39H2, SUZ12, SYK, TAB1, TAB2, TAB3, TADA3, TAF1, TAF10, TAF11, TAF12
18. TAF13, TAF1A, TAF1B, TAF1C, TAF1L, TAF2, TAF3, TAF4, TAF4B, TAF5, TAF5L, TAF6, TAF6L, TAF7, TAF7L, TAF8, TAF9, TAF9B, TARDBP, TAX1BP1, TBL1Y, TCEA2, TCEAL1, TCEAL7, TCEAL8, TCF19, TCF20, TCF25, TDG, TDP1, TDP2, TET2, TGFB1, TGFB1I1, TGS1, THRAP3, THYN1, TIA1, TICAM1, TIPARP, TIRAP, TLE1, TLE2, TLE3, TLE4, TLE5, TLE6, TLR2, TLR3, TLR4
19. TLR9, TMEM235, TMF1, TNF, TNFAIP3, TNFRSF11A, TNFRSF4, TNFSF11, TNFSF18, TNFSF4, TONSL, TOP1, TOP2A, TOP2B, TOPORS, TP53BP1, TRADD, TRAF1, TRAF2, TRAF3, TRAF4, TRAF5, TRAF6, TRAPPC9, TREX1, TRIB1, TRIB3, TRIM13, TRIM14, TRIM15, TRIM21, TRIM22, TRIM23, TRIM24, TRIM25, TRIM26, TRIM27, TRIM28, TRIM29, TRIM3, TRIM31, TRIM32, TRIM33, TRIM34, TRIM37, TRIM38, TRIM40, TRIM5, TRIM52, TRIM62
20. TRIM8, TRIP11, TRIT1, TRMT1L, TRRAP, TSC2, TSC22D1, TSC22D2, TSC22D3, TSC22D4, TSN, TSSK4, TUB, TULP4, TUT1, TUT4, TUT7, TXK, U2AF1, U2AF1L4, UBA52, UBB, UBC, UBE2K, UBE2N, UBE2V1, UBN1, UBR4, UBTFL6, UFL1, UHRF1, UHRF2, UNG, USP39, USP7, UTF1, VAV1, VEGFA, VGLL1, VGLL2, VGLL3, VHLL, VPS72, WFS1, WNT1, WNT10B, WNT2, WNT3A, WNT5A, WNT8B
21. WRN, WWOX, WWP2, WWTR1, XCL1, XPA, YEATS2, YEATS4, YOD1, ZBED10P, ZBP1, ZDHHC11, ZDHHC19, ZMAT2, ZNF137P, ZNF185, ZNF638, ZNF738, ZNF862, ZNFX1, ZRANB2